Resveratrol Can Attenuate Astrocyte Activation to Treat Spinal Cord Injury by Inhibiting Inflammatory Responses
Resveratrol Can Attenuate Astrocyte Activation to Treat Spinal Cord Injury by Inhibiting Inflammatory Responses. Ruihua Fan, et al. Mol Neurobiol. 2021;58(11):5799-5813. PMC8374881, F3

RSV inhibits the inflammatory response through multiple pathways. RSV hinders assembly and stimulation of TLRs by oxidizing degradation of risk factors associated with the activation of inflammatory responses, DAMPs and PAMPs, such as ATP and ROS. Furthermore, the inhibition of DAMPs and PAMPs prevents the activation of P2X4, P2X7, and Pannexin 1, thereby indirectly inhibiting the activation of inflammasomes, NLRP2. In addition, RAV is an inhibitor of κB kinase activation, which blocks the NF-κB signaling pathway by suppressing p65 activation. RSV significantly reduces the inflammatory response and repress astrocyte activation through the above-mentioned mechanisms

Possible Homo sapiens genes, matched automatically to the figure's text: MYD88, TLR1, TLR2, TLR3, TLR4, TLR5, TLR6, TLR7, TLR8, TLR9, TLR10, TRIM69, TICAM1, NFKB1, ADM, YME1L1, IL13, P2RX4, P2RX7, STS, PYCARD
